Data on one enzyme class from the literature (BRENDA) (part 2 of 5)
Reaction: L-kynurenine + 2-oxoglutarate = 4-(2-aminophenyl)-2,4-dioxobutanoate + L-glutamate

Malherbe, P.; Alberati-Giani, D.; Koehler, C.; Cesura, A.M. Identification of a mitochondrial form of kynurenine aminotransferase/glutamine transaminase K from rat brain (1995), FEBS Lett., 367, 141-144.
Organisms: Rattus norvegicus
Substrates and products: L-kynurenine + 2-oxoglutarate -> kynurenic acid + L-glutamate + H2O (enzyme has both kynurenine aminotransferase and glutamine transaminase K activity); L-kynurenine + pyruvate -> kynurenic acid + L-alanine + H2O
KM: 0.096 mM for 2-oxoglutarate (pH 8.0, 37°C, recombinant mitochondrial enzyme); 1.63 mM for pyruvate (pH 8.0, 37°C, recombinant mitochondrial enzyme)
Localisation: mitochondrion (cDNA encodes for a kynurenine aminotransferase that is identical to a soluble form but carries an additional stretch of 32 amino acids resembling a mitochondrial import sequence)
Source tissue: brain
Cloning: transient expression in HEK-293 cells

Baran, H.; Cairns, N.; Lubec, B.; Lubec, G. Increased kynurenic acid levels and decreased brain kynurenine aminotransferase I in patients with Down syndrome (1996), Life Sci., 58, 1891-1899.
Organisms: Homo sapiens
Substrates and products: L-kynurenine + 2-oxoglutarate -> kynurenic acid + L-glutamate + H2O (KAT I shows far higher activity with 2-oxoisohexanoate than with 2-oxoglutarate); L-kynurenine + 2-oxoisohexanoate -> kynurenic acid + 2-aminoisohexanoate + H2O (KAT I shows far higher activity with 2-oxoisohexanoate than with 2-oxoglutarate); L-kynurenine + pyruvate -> kynurenic acid + L-alanine + H2O (KAT I shows far higher activity with 2-oxoisohexanoate and pyruvate than with 2-oxoglutarate)
Inhibitors (-): glutamine (0.08 mM; inhibition of KAT I); L-phenylalanine (inhibition of KAT I); L-tryptophan (inhibition of KAT I); KAT II is not inhibited by glutamine, tryptophan and phenylalanine
Source tissue: brain (frontal and temporal cortex); frontal lobe
pH optimum: 7-8 (KAT II from brain); 9.6-10 (KAT I from brain, sharp optimum)

Varasi, M.; Della Torre, A.; Heidempergher, F.; Pevarello, P.; Speciale, C.; Guidetti, P.; Wells, D.R.; Schwarcz, R. Derivatives of kynurenine as inhibitors of rat brain kynurenine aminotransferase (1996), Eur. J. Med. Chem., 31, 11-21.
Organisms: Rattus norvegicus
Substrates and products: L-4-chloro-kynurenine + 2-oxoglutarate -> L-7-chloro-kynurenic acid + L-glutamate; L-5-chloro-kynurenine + 2-oxoglutarate -> L-6-chloro-kynurenic acid + L-glutamate
Inhibitors (-): L-4-chlorokynurenine; L-5-chlorokynurenine

Shibata, K.; Marugami, M.; Kondo, T. In vivo inhibition of kynurenine aminotransferase activity by isonicotinic acid hydrazide in rats (1996), Biosci. Biotechnol. Biochem., 60, 874-876.
Organisms: Rattus norvegicus
Inhibitors (-): Isonicotinic acid hydrazide (anti-tuberculosis drug, enzyme is inhibited in animals fed with a diet containing isonicotinic acid hydrazide and by injection of the drug)

Okuno, E.; Nishikawa, T.; Nakamura, M. Kynurenine aminotransferases in the rat. Localization and characterization (1996), Adv. Exp. Med. Biol., 398, 455-464.
Organisms: Rattus norvegicus
Substrates and products: L-3-hydroxykynurenine + 2-oxoglutarate -> xanthurenic acid + L-glutamate (KAT I, no good substrate)
Inhibitors (-): 3-hydroxykynurenine (2 mM, 50% inhibition of KAT I activity); glutamine (strong inhibition of KAT I, phenylpyruvate, 2-oxo-4-methiolbutyrate or 2-oxo-isocaproate protect); L-cysteine (inhibition of KAT I); L-phenylalanine (strong inhibition of KAT I); S-dichlorovinyl-L-cysteine (strong inhibition of KAT I)
Source tissue: heart (KAT 1, low activity); kidney (KAT I and KAT II, major activity is performed by KAT II, KAT I contributes to 1/15 of total kynurenine aminotransferase activity); liver (KAT I); lung (KAT 1, low activity); muscle (KAT 1, low activity); pancreas (KAT I, low activity); small intestine (KAT 1, low activity); spleen (KAT 1, low activity); stomach (KAT 1, low activity); testis (KAT I, low activity)
pH optimum: 8.3 (KAT I)
Purification: KAT I

Guidetti, P.; Okuno, E.; Schwarcz, R. Characterization of rat brain kynurenine aminotransferases I and II (1997), J. Neurosci. Res., 50, 457-465.
Organisms: Rattus norvegicus
Substrates and products: L-kynurenine + 2-oxoglutarate -> kynurenic acid + L-glutamate + H2O (KAT II shows equal activity with 2-oxoglutarate and pyruvate, KAT I shows lower activity with 2-oxoglutarate than with pyruvate, ratio of KAT I to KAT II in normal brain is approx. 1/4); L-kynurenine + pyruvate -> kynurenic acid + L-alanine + H2O
Inhibitors (-): 3-hydroxykynurenine (0.6 mM, 54% inhibition of KAT I, 88% inhibition of KAT II); alpha-aminoadipate (strong inhibition of KAT II); glutamine (strong inhibition of KAT I); L-phenylalanine (strong inhibition of KAT I); L-tryptophan (strong inhibition of KAT I); KAT I is not inhibited by quisqualate; quisqualate (0.52 mM, 50% inhibition of KAT II, 2 mM, 80% inhibition); S-dichlorovinyl-L-cysteine (2 mM, 90% inhibition of KAT I and KAT II)
KM: 0.024 mM for 2-oxoglutarate (pH 9.5, 37°C, KAT I); 0.053 mM for pyruvate (pH 9.5, 37°C, KAT I); 0.717 mM for pyruvate (pH 7.0, 37°C, KAT II); 0.879 mM for 2-oxoglutarate (pH 7.0, 37°C, KAT II)
Source tissue: brain (KAT I and KAT II)
pH optimum: 7-7.5 (KAT II); 9-9.5 (KAT I)
Purification: DEAE-Sepharose, ammonium sulfate, Sephadex G-25, partial purification of KAT I and KAT II

Baran, H.; Amann, G.; Lubec, B.; Lubec, G. Kynurenic acid and kynurenine aminotransferase in heart (1997), Pediatr. Res., 41, 404-410.
Organisms: Homo sapiens
Substrates and products: L-kynurenine + 2-oxoadipate -> kynurenic acid + 2-aminoadipate + H2O; L-kynurenine + 2-oxoisohexanoate -> kynurenic acid + 2-aminoisohexanoate + H2O (heart KAT, low activity); L-kynurenine + pyruvate -> kynurenic acid + L-alanine + H2O (best substrate of heart KAT)
Activators (+): L-tryptophan (2 mM, 84% increase in activity of heart KAT at pH 8.0)
Inhibitors (-): L-tryptophan
KM: 0.62 mM for 2-oxoglutarate (pH 8.0, 37°C, heart KAT, at 5 mM L-kynurenine); 1.15 mM for pyruvate (pH 8.0, 37°C, heart KAT, at 5 mM L-kynurenine); 20 mM for L-kynurenine (pH 8.0, 37°C, heart KAT, cosubstrate 5 mM pyruvate); 27 mM for L-kynurenine (pH 8.0, 37°C, heart KAT, cosubstrate 5 mM 2-oxoglutarate)
Source tissue: heart
pH optimum: 8-9 (heart enzyme)

Meunpol, O.; Hall, M.R.; Kapoor, V. Partial characterization and distribution of kynurenine aminotransferase activity in the Black Tiger prawn (Penaeus monodon) (1998), Comp. Biochem. Physiol. B, 120B, 139-143.
Organisms: Penaeus monodon
Substrates and products: L-kynurenine + pyruvate -> kynurenic acid + L-alanine + H2O
KM: 0.25 mM for L-kynurenine (pH 8.0. 30°C)
Specific activity: prawns at intermoult show significant higher KAT activity compared to prawns from premoult
Source tissue: ganglion (highest activity in cerebral ganglion, low activity in thoracic and abdominal ganglion); heart (low activity); hemolymph
pH optimum: 8
Temperature range: 45 °C (linear increase in activity)

Knyihar-Csillik, E.; Okuno, E.; Vecsei, L. Effects of in vivo sodium azide administration on the immunohistochemical localization of kynurenine aminotransferase in the rat brain (1999), Neuroscience, 94, 269-277.
Organisms: Rattus norvegicus
Localisation: endoplasmic reticulum (KAT I of astroglial cells is associated with ribosomes of the endoplasmic reticulum)
Source tissue: brain (KAT I activity in glial cells of striatum, in astrocytes of the hippocampus and in glial cells of the temporal lobe)

Battaglia, G.; Rassoulpour, A.; Wu, H.Q.; Hodgkins, P.S.; Kiss, C.; Nicoletti, F.; Schwarcz, R. Some metabotropic glutamate receptor ligands reduce kynurenate synthesis in rats by intracellular inhibition of kynurenine aminotransferase II (2000), J. Neurochem., 75, 2051-2060.
Organisms: Rattus norvegicus
Inhibitors (-): 4-carboxy-3-hydroxyphenylglycine inhibition of brain KAT II; L-2-amino-4-phosphonobutyric acid inhibition of brain KAT II; L-serine-O-phosphate inhibition of brain KAT II; brain KAT I is not inhibited by quiqualate, 4-carboxy-3-hydroxyphenylglycine, L-2-amino-4-phosphonobutyric acid, L-serine-O-phosphate, and trans-pyrrolidine-2,4-dicarboxylate; quisqualate inhibition of brain KAT II; trans-pyrrolidine-2,4-dicarboxylate inhibition of brain KAT II
Organism: KAT II accounts for more than 70% of kynurenate production under physiological conditiones

Milart, P.; Urbanska, E.M.; Turski, W.A.; Paszkowski, T.; Sikorski, R. Kynurenine aminotransferase I activity in human placenta (2001), Placenta, 22, 259-261.
Organisms: Homo sapiens
Substrates and products: L-kynurenine + pyruvate -> kynurenic acid + L-alanine + H2O (placental KAT I, higher activity than with 2-oxoglutarate)
Inhibitors (-): glutamine (0.08 mM; 50% inhibition of placental KAT I); L-phenylalanine; L-tryptophan
Source tissue: placenta (KAT I)
pH optimum: 8.8 (total placental KAT activity); 9.8 (placental KAT I activity)

Fang, J.; Han, Q.; Li, J. Isolation, characterization, and functional expression of kynurenine aminotransferase cDNA from the yellow fever mosquito, Aedes aegypti(1) (2002), Insect Biochem. Mol. Biol., 32, 943-950.
Organisms: Aedes aegypti
Substrates and products: L-kynurenine + 2-oxoadipate -> kynurenic acid + 2-aminoadipate + H2O (25% of activity with pyruvate); L-kynurenine + 2-oxoglutarate -> kynurenic acid + L-glutamate + H2O (31% of activity with pyruvate); L-kynurenine + oxaloacetate -> kynurenic acid + L-aspartate + H2O (90% of activity with pyruvate); L-kynurenine + pyruvate -> kynurenic acid + L-alanine + H2O (best amino acceptor)
Localisation: mitochondrion (deduced amino acid sequence contains a mitochondrial leader sequence)
Subunits: x * 53000, SDS-PAGE; x * 53490, deduced from nucleotide sequence; dimer (2 * 48000, truncated recombinant enzyme, SDS-PAGE)
Molecular weight: 48000 Da (2 * 48000, truncated recombinant enzyme, SDS-PAGE); 53000 Da (x * 53000, SDS-PAGE); 53490 Da (x * 53490, deduced from nucleotide sequence); 97000 Da (truncated recombinant enzyme, gel filtration)
pH optimum: 8.5 (optima at pH 8.5 and 10.0); 10 (optima at pH 8.5 and 10.0)
Temperature optimum: 60 °C (recombinant enzyme)
Cloning: expression of full length enzyme and truncated version lacking the mitochondrial leader sequence in Sf9 insect cells
Purification: truncated recombinant enzyme, DEAE-Sepharose, native PAGE

Kwok, J.B.J.; Kapoor, R.; Gotoda, T.; Iwamoto, Y.; Iizuka, Y.; Yamada, N.; Isaacs, K.E.; Kushwaha, V.V.; Church, W.B.; Schofield, P.R.; Kapoor, V. A Missense Mutation in Kynurenine Aminotransferase-1 in Spontaneously Hypertensive Rats (2002), J. Biol. Chem., 277, 35779-35782.
Organisms: Rattus norvegicus
Substrates and products: L-kynurenine + pyruvate -> kynurenic acid + L-alanine + H2O
KM: 0.1 mM for pyruvate (E61G mutant KAT I from brain); 0.2 mM for L-kynurenine (E61G mutant KAT I from brain); 1.2 mM for pyruvate (recombinant brain KAT I); 1.4 mM for L-kynurenine (recombinant brain KAT I)
Variants: E61G (40-60% of wild-type activity, Km for L-kynurenine and pyruvate is reduced, missense mutation found in spontaneously hypertensive rats)

Csillik, A.; Knyihar, E.; Okuno, E.; Krisztin-Peva, B.; Csillik, B.; Vecsei, L. Effect of 3-nitropropionic acid on kynurenine aminotransferase in the rat brain (2002), Exp. Neurol., 177, 233-241.
Organisms: Rattus norvegicus
Localisation: soluble (brain KAT I)
Source tissue: brain (KAT I activity in glial cells of striatum, in astrocytes of the hippocampus and in glial cells of the temporal lobe)

Kocki, T.; Luchowski, P.; Luchowska, E.; Wielosz, M.; Turski, W.A.; Urbanska, E.M. L-cysteine sulphinate, endogenous sulphur-containing amino acid, inhibits rat brain kynurenic acid production via selective interference with kynurenine aminotransferase II (2003), Neurosci. Lett., 346, 97-100.
Organisms: Rattus norvegicus
Inhibitors (-): L-aspartate (0.72 mM, 50% inhibition of brain KAT I, 0.073 mM, 50% inhibition of brain KAT II); L-cysteate (5.38 mM, 50% inhibition of brain KAT I, 1.55 mM, 50% inhibition of brain KAT II); L-cysteine sulfinate (0.002 mM, 50% inhibition of brain KAT II); L-glutamate (1.3 mM, 50% inhibition of brain KAT I, 0.79 mM, 50% inhibition of brain KAT II); L-Homocysteate (5.0 mM, 50% inhibition of brain KAT I, 2.1 mM, 50% inhibition of brain KAT II); L-Homocysteine sulfinate (1.59 mM, 50% inhibition of brain KAT II); brain KAT I is not inhibited by L-cysteine sulfinate and L-homocysteine sulfinate

Mosca, M.; Croci, C.; Mostardini, M.; Breton, J.; Malyszko, J.; Avanzi, N.; Toma, S.; Benatti, L.; Gatti, S. Tissue expression and translational control of rat kynurenine aminotransferase/glutamine transaminase K mRNAs (2003), Biochim. Biophys. Acta, 1628, 1-10.
Organisms: Homo sapiens, Rattus norvegicus
Localisation: cytosol (KAT I, the enzyme exists in a cytosolic and in a mitochondrial form because of the presence of 2 different KAT I mRNAs coding for a protein respectively with and without leader sequence targeting the protein into mitochondria) [Rattus norvegicus]
Cloning: expression of KAT I in Cos-1 cells [Homo sapiens]

Chon, H.; Matsumura, H.; Shimizu, S.; Maeda, N.; Koga, Y.; Takano, K.; Kanaya, S. Overproduction and preliminary crystallographic study of a human kynurenine aminotransferase II homologue from Pyrococcus horikoshii OT3 (2005), Acta Crystallogr. Sect. F, F61, 319-322.
Organisms: Pyrococcus horikoshii, Pyrococcus horikoshii OT-3
Substrates and products: L-kynurenine + 2-oxoglutarate -> 4-(2-aminophenyl)2,4-dioxobutanoate + L-glutamate [Pyrococcus horikoshii, Pyrococcus horikoshii OT-3]
Specific activity: 71.7 µmol/min/mg (pH 7.0, 55°C) [Pyrococcus horikoshii]
Subunits: dimer (2 * 49000, SDS-PAGE) [Pyrococcus horikoshii]
Molecular weight: 49000 Da (2 * 49000, SDS-PAGE) [Pyrococcus horikoshii]; 100000 Da (gel filtration) [Pyrococcus horikoshii]
Purification: recombinant protein [Pyrococcus horikoshii]

Han, Q.; Li, J. pH dependence, substrate specificity and inhibition of human kynurenine aminotransferase I (2004), Eur. J. Biochem., 271, 4804-4814.
Organisms: Homo sapiens
Substrates and products: L-asparagine + 2-oxobutanoate -> 2-oxosuccinamic acid + 2-aminobutanoate; L-cysteine + 2-oxobutanoate -> 2-aminobutanoate + 3-mercapto-2-oxopropanoate; L-glutamine + 2-oxobutanoate -> 2-oxoglutarate + 2-aminobutanoate; L-histidine + 2-oxobutanoate -> 3-(1H-imidazol-4-yl)-2-oxopropanoate + 2-aminobutanoate; L-kynurenine + 2-oxobutanoate -> 4-(2-aminophenyl)-2,4-dioxobutanoate + 2-aminobutanoate; L-kynurenine + 2-oxoisocaproate -> 4-(2-aminophenyl)-2,4-dioxobutanoate + L-leucine; L-kynurenine + glyoxylate -> 4-(2-aminophenyl)-2,4-dioxobutanoate + glycine; L-kynurenine + mercaptopyruvate -> 4-(2-aminophenyl)-2,4-dioxobutanoate + L-cysteine; L-kynurenine + oxaloacetate -> 4-(2-aminophenyl)-2,4-dioxobutanoate + 2-aminosuccinate; L-kynurenine + phenylpyruvate -> 4-(2-aminophenyl)-2,4-dioxobutanoate + L-phenylalanine; L-kynurenine + pyruvate -> 4-(2-aminophenyl)2,4-dioxobutanoate + L-alanine; L-leucine + 2-oxobutanoate -> 2-oxoisocaproate + 2-aminobutanoate; L-methionine + 2-oxobutanoate -> 4-methylsulfanyl-2-oxobutanoate + 2-aminobutanoate; L-phenylalanine + 2-oxobutanoate -> phenylpyruvate + 2-aminobutanoate; L-tryptophan + 2-oxobutanoate -> 3-indole-2-oxopropanoate + 2-aminobutanoate; L-tyrosine + 2-oxobutanoate -> 3-(4-hydroxyphenyl)-2-oxopropanoate + 2-aminobutanoate; very bad substrate: L-glycine, L-alanine, L-arginine, L-serine, L-lysine, no substrate: l-threonine, L-isoleucine, L-aspartate, L-glutamate, L-valine, L-aminoadipate
Inhibitors (-): cysteine; Indole-3-pyruvate (5 mM, complete inhibition); Tris (Tris buffer pH 7.5, low activity, pH 8.0, no activity)
KM: 0.7 mM for L-cysteine (pH 7.5, 45°C); 0.8 mM for phenylpyruvate (pH 7.5, 45°C); 1 mM for 2-oxoisocaproate (pH 7.5, 45°C); 1.2 mM for L-tryptophan (pH 7.5, 45°C); 1.5 mM for glyoxylate (pH 7.5, 45°C); 1.7 mM for L-phenylalanine (pH 7.5, 45°C); 2.5 mM for Mercaptopyruvate (pH 7.5, 45°C); 2.8 mM for L-glutamine (pH 7.5, 45°C); 3 mM for 2-oxobutanoate (pH 7.5, 45°C); 3.2 mM for L-tyrosine (pH 7.5, 45°C); 4.2 mM for oxaloacetate (pH 7.5, 45°C); 4.7 mM for L-kynurenine (pH 7.5, 45°C); 5.4 mM for L-histidine (pH 7.5, 45°C); 6.4 mM for L-methionine (pH 7.5, 45°C); 7.6 mM for L-leucine (pH 7.5, 45°C); 12.1 mM for pyruvate (pH 7.5, 45°C); 21.3 mM for 2-aminobutanoate (pH 7.5, 45°C); 23.1 mM for L-asparagine (pH 7.5, 45°C)
kcat: 9.6 s-1 for L-cysteine (pH 7.5, 45°C); 14.4 s-1 for L-asparagine (pH 7.5, 45°C); 29 s-1 for pyruvate (pH 7.5, 45°C); 38.3 s-1 for 2-aminobutanoate (pH 7.5, 45°C); 43.1 s-1 for L-tryptophan (pH 7.5, 45°C); 91 s-1 for L-phenylalanine (pH 7.5, 45°C); 91 s-1 for L-tyrosine (pH 7.5, 45°C); 110 s-1 for phenylpyruvate (pH 7.5, 45°C); 143 s-1 for oxaloacetate (pH 7.5, 45°C); 143 s-1 for L-histidine (pH 7.5, 45°C); 201 s-1 for L-kynurenine (pH 7.5, 45°C); 215 s-1 for L-methionine (pH 7.5, 45°C); 234 s-1 for 2-oxobutanoate (pH 7.5, 45°C); 234 s-1 for Mercaptopyruvate (pH 7.5, 45°C); 263 s-1 for glyoxylate (pH 7.5, 45°C); 296 s-1 for 2-oxoisocaproate (pH 7.5, 45°C); 339 s-1 for L-leucine (pH 7.5, 45°C); 440 s-1 for L-glutamine (pH 7.5, 45°C)
Source tissue: brain
Subunits: x * 46000, SDS-PAGE, x * 47875, calculated
Molecular weight: 46000 Da (x * 46000, SDS-PAGE, x * 47875, calculated); 47875 Da (x * 46000, SDS-PAGE, x * 47875, calculated)
pH range: 7.5-9

Han, Q.; Gao, Y.G.; Robinson, H.; Ding, H.; Wilson, S.; Li, J. Crystal structures of Aedes aegypti kynurenine aminotransferase (2005), FEBS J., 272, 2198-2206.
Organisms: Aedes aegypti
Subunits: dimer (crystallization data)

Han, Q.; Li, J. Cysteine and keto acids modulate mosquito kynurenine aminotransferase catalyzed kynurenic acid production (2004), FEBS Lett., 577, 381-385.
Organisms: Aedes aegypti
Substrates and products: L-alanine + 2-oxobutanoate -> pyruvate + 2-aminobutanoate; L-asparagine + 2-oxobutanoate -> 2-oxosuccinamic acid + 2-aminobutanoate; L-cysteine + 2-oxobutanoate -> ? + 2-aminobutanoate; L-glutamine + 2-oxobutanoate -> 2-oxoglutarate + 2-aminobutanoate; L-histidine + 2-oxobutanoate -> 3-(1H-imidazol-4-yl)-2-oxopropanoate + 2-aminobutanoate; L-kynurenine + 2-oxobutanoate -> 4-(2-aminophenyl)-2,4-dioxobutanoate + 2-aminobutanoate; L-leucine + 2-oxobutanoate -> alpha-ketoleucine + 2-aminobutanoate; L-methionine + 2-oxobutanoate -> 4-methylsulfanyl-2-oxobutanoate + 2-aminobutanoate; L-phenylalanine + 2-oxobutanoate -> phenylpyruvate + 2-aminobutanoate; L-serine + 2-oxobutanoate -> 3-hydroxy-2-oxopropanoate + 2-aminobutanoate; L-tryptophan + 2-oxobutanoate -> 3-indole-2-oxopropanoate + 2-aminobutanoate; L-tyrosine + 2-oxobutanoate -> 3-(4-hydroxyphenyl)-2-oxopropanoate + 2-aminobutanoate
Activators (+): L-cysteine (at 1.25 mM, 3fold stimulation, at 10 mM, 70% inhibition)
Inhibitors (-): L-cysteine (at 1.25 mM, 3fold stimulation, at 10 mM, 70% inhibition)
KM: 0.9 mM for L-tyrosine (pH 8.5, 45°C); 1.3 mM for L-cysteine (pH 8.5, 45°C); 1.4 mM for L-methionine (pH 8.5, 45°C); 1.5 mM for L-histidine (pH 8.5, 45°C); 3.5 mM for L-phenylalanine (pH 8.5, 45°C); 3.8 mM for L-glutamine (pH 8.5, 45°C); 4.3 mM for L-kynurenine (pH 8.5, 45°C); 6.1 mM for L-asparagine (pH 8.5, 45°C); 12.9 mM for L-tryptophan (pH 8.5, 45°C); 32.7 mM for L-serine (pH 8.5, 45°C); 34.5 mM for L-leucine (pH 8.5, 45°C); 92.7 mM for 2-aminobutanoate (pH 8.5, 45°C); 246 mM for L-alanine (pH 8.5, 45°C)
kcat: 139 s-1 for L-tyrosine (pH 8.5, 45°C); 163 s-1 for L-methionine (pH 8.5, 45°C); 168 s-1 for L-histidine (pH 8.5, 45°C); 172 s-1 for L-kynurenine (pH 8.5, 45°C); 206 s-1 for L-cysteine (pH 8.5, 45°C); 230 s-1 for L-asparagine (pH 8.5, 45°C); 283 s-1 for L-phenylalanine (pH 8.5, 45°C); 283 s-1 for L-tryptophan (pH 8.5, 45°C); 317 s-1 for 2-aminobutanoate (pH 8.5, 45°C); 345 s-1 for L-serine (pH 8.5, 45°C); 561 s-1 for L-glutamine (pH 8.5, 45°C); 758 s-1 for L-leucine (pH 8.5, 45°C); 1540 s-1 for L-alanine (pH 8.5, 45°C)

Rossi, F.; Han, Q.; Li, J.; Rizzi, M. Crystal structure of human kynurenine aminotransferase I (2004), J. Biol. Chem., 279, 50214-50220.
Organisms: Homo sapiens
Crystal structure: 5’-pyridoxal phosphate and pyridoxamine form and in complex with competing substrate L-phenylalanine

Wejksza, K.; Rzeski, W.; Okuno, E.; Kandefer-Szerszen, M.; Albrecht, J.; Turski, W.A. Demonstration of kynurenine aminotransferases I and II and characterization of kynurenic acid synthesis in oligodendrocyte cell line (OLN-93) (2005), Neurochem. Res., 30, 963-968.
Organisms: Rattus norvegicus
Inhibitors (-): amino-2,3-dihydro-5-methyl-3-oxo-4-isoxazolepropionic acid (inhibitory in whole cells); aminooxyacetic acid (inhibitory in whole cells); L-cysteine (inhibitory in whole cells); L-leucine (inhibitory in whole cells); L-tryptophan (inhibitory in whole cells); no influence on kynurenic acid synthesis: K+, 4-aminopyridine, N-methyl-D-aspartate
Source tissue: OLN-93 cell (oligodendrocyte cell line)

Zarnowski, T.; Rejdak, R.; Zagorski, Z.; Juenemann, A.G.; Zrenner, E.; Kocki, T.; Urbanska, E.M.; Turski, W.A. Content of kynurenic acid and activity of kynurenine aminotransferases in mammalian eyes (2004), Ophthalmic Res., 36, 124-128.
Organisms: Bos taurus, Homo sapiens, Oryctolagus cuniculus
Inhibitors (-): L-tryptophan (1 mM, isoform KAT I, 3% residual activity, isoform KAT II, 129% activity) [Bos taurus]; Quisqualic acid (1 mM, isoform KAT I, 81% residual activity, isoform KAT II, 1% residual activity) [Bos taurus]
KM: isoform KAT I, vitreous body, 0.25 pM/g wet tissue/hour, retina, 1.65, isoform KAT II, vitreous body, 0.25 pM/g wet tissue/hour, retina 2.37 [Oryctolagus cuniculus]; isoform KAT I, vitreous body, 0.57 pM/g wet tissue/hour, retina, 3.42, isoform KAT II, vitreous body, 2.56 pM/g wet tissue/hour, retina 10.75 [Homo sapiens]; isoform KAT I, vitreous body, 0.82 pM/g wet tissue/hour, retina, 0.39, isoform KAT II, vitreous body, 1.05 pM/g wet tissue/hour, retina 1.88 [Bos taurus]
Source tissue: eye (vitreous body and retina) [Homo sapiens, Bos taurus, Oryctolagus cuniculus]

Luchowska, E.; Luchowski, P.; Sarnowska, A.; Wielosz, M.; Turski, W.A.; Urbanska, E.M. Endogenous level of kynurenic acid and activities of kynurenine aminotransferases following transient global ischemia in the gerbil hippocampus (2003), Pol. J. Pharmacol., 55, 443-447.
Organisms: Meriones unguiculatus
Source tissue: hippocampus
Application: medicine (isoforms KAT I and KAT II, no change of enzyme activity 24 and 72 h after transient global ischemia episode)

Knyihar-Csillik, E.; Chadaide, Z.; Mihaly, A.; Krisztin-Peva, B.; Fenyo, R.; Vecsei, L. Effect of 6-hydroxydopamine treatment on kynurenine aminotransferase-I (KAT-I) immunoreactivity of neurons and glial cells in the rat substantia nigra (2006), Acta Neuropathol., 112, 127-137.
Organisms: Rattus norvegicus
Source tissue: astrocyte (astrocytes in the substantia nigra express KAT-I under normal conditions. The amount of this enzyme increases after administration of 6-hydroxydopamine); glial cell (microglial cells become KAT-I immunoreactive only after treatment with 6-hydroxydopamine); neuron; substantia nigra (pars compacta. Neurons and glial cells. Treatment with 6-hydroxydopamine produces loss of the majority of nigral neurons. KAT-I diminished considerably in the remaining neurons. Astrocytes in the substantia nigra express KAT-I under normal conditions, the amount of this enzyme increases after administration of 6-hydroxydopamine. Microglial cells become KAT-I immunoreactive only after treatment with 6-hydroxydopamine)

Kapoor, R.; Lim, K.S.; Cheng, A.; Garrick, T.; Kapoor, V. Preliminary evidence for a link between schizophrenia and NMDA-glycine site receptor ligand metabolic enzymes, d-amino acid oxidase (DAAO) and kynurenine aminotransferase-1 (KAT-1) (2006), Brain Res., 1106, 205-210.
Organisms: Homo sapiens
Source tissue: cerebellum (no difference in mRNA levels for KAT-1 when schizophrenic individuals are compared with normal individuals); parietal lobe (no difference in mRNA levels for KAT-1 when schizophrenic individuals are compared with normal individuals)

Rejdak, R.; Rummelt, C.; Zrenner, E.; Grieb, P.; Zarnowski, T.; Okuno, E.; Schlotzer-Schrehardt, U.; Naumann, G.O.; Kruse, F.; Junemann, A.G. Immunohistochemical identification of kynurenine aminotransferases in corpora amylacea in the human retina and optic nerve (2007), Folia Neuropathol., 45, 66-71.
Organisms: Homo sapiens
Source tissue: corpora amylacea (in some parts, only faint expression of isoform KAT II, and occasionally no staining. No association of staining variability for KAT II and localization of Corpora amylacea); corpus amylaceum (KAT I may be involved in mechanisms of retinal ageing and neurodegeneration leading to formation of corpora amylacea); corpus amylaceum (KAT II may be involved in mechanisms of retinal ageing and neurodegeneration leading to formation of corpora amylacea); optic nerve; optic nerve (expression of both isoforms KAT I and KAT II. KAT I immunoreactivity is more intense than KAT II, and its staining is more pronounced in the retrolaminar part of the optic nerve); retina (KAT I is observed on Müller cell endfeet); retina (KAT II is expressed in retinal ganglion cells); retina (expression of both isoforms KAT I and KAT II. KAT I immunoreactivity is more intense than KAT II, and its staining is more pronounced in the retrolaminar part of the optic nerve. Isoform KAT I is observed on Mueller cell endfeet while KAT II is expressed in retinal ganglion cells)

Yu, P.; Li, Z.; Zhang, L.; Tagle, D.A.; Cai, T. Characterization of kynurenine aminotransferase III, a novel member of a phylogenetically conserved KAT family (2006), Gene, 365, 111-118.
Organisms: Homo sapiens, Mus musculus, Rattus norvegicus
Source tissue: brain [Homo sapiens, Rattus norvegicus, Mus musculus]

Hartai, Z.; Klivenyi, P.; Janaky, T.; Penke, B.; Dux, L.; Vecsei, L. Kynurenine metabolism in plasma and in red blood cells in Parkinsons disease (2005), J. Neurol. Sci., 239, 31-35.
Organisms: Homo sapiens
Source tissue: blood plasma (KAT I activity is significantly lower in plasma of patients with Parkinson's disease when compared with normal individuals); blood plasma (KAT II activity is significantly lower in plasma of patients with Parkinson's disease when compared with normal individuals); erythrocyte (increase in KAT II activity in plasma of patients with Parkinson's disease when compared with normal individuals); erythrocyte (no difference in KAT I activity between normal individuals and patients with Parkinson's disease)

Rzeski, W.; Kocki, T.; Dybel, A.; Wejksza, K.; Zdzisinska, B.; Kandefer-Szerszen, M.; Turski, W.A.; Okuno, E.; Albrecht, J. Demonstration of kynurenine aminotransferases I and II and characterization of kynurenic acid synthesis in cultured cerebral cortical neurons (2005), J. Neurosci. Res., 80, 677-682.
Organisms: Rattus norvegicus
Source tissue: neuron (neuronal culture prepared from cortices of 18-day-old fetuses)

Chon, H.; Matsumura, H.; Koga, Y.; Takano, K.; Kanaya, S. Crystal structure of a human kynurenine aminotransferase II homologue from Pyrococcus horikoshii OT3 at 2.20.ANG. resolution (2005), Proteins, 61, 685-688.
Organisms: Pyrococcus horikoshii
Crystal structure: monomer structure model of phKAT-II is refined at a resolution of 2.20 A. A single molecule of phKAT-II is present in an asymmetric unit of the crystal

Wogulis, M.; Chew, E.R.; Donohoue, P.D.; Wilson, D.K. Identification of formyl kynurenine formamidase and kynurenine aminotransferase from Saccharomyces cerevisiae using crystallographic, bioinformatic and biochemical evidence (2008), Biochemistry, 47, 1608-1621.
Organisms: Saccharomyces cerevisiae
Crystal structure: diffraction to 2.0 A resolution, comparison with crystallization data from Aspergillus fumigatus, Dictyostelium discoideum, Aedes aegypti, Trypanosoma brucei, Rattus norvegicus, and Homo sapiens

Han, Q.; Gao, Y.G.; Robinson, H.; Li, J. Structural insight into the mechanism of substrate specificity of Aedes kynurenine aminotransferase (2008), Biochemistry, 47, 1622-1630.
Organisms: Aedes aegypti, Homo sapiens
Substrates and products: L-cysteine + 2-oxobutanoate -> 2-aminobutanoate + 3-mercapto-2-oxopropanoate [Aedes aegypti]; L-glutamine + 2-oxobutanoate -> 2-oxoglutarate + 2-aminobutanoate [Aedes aegypti]
Cofactors: pyridoxal 5'-phosphate [Aedes aegypti]
Crystal structure: Comparison of the active site residues of the Aedes aegypti enzyme-cysteine structure with those of the human isoform KAT I-phenylalanine structure reveals that Tyr286 in the Aedes aegypti enzyme is changed to Phe278 in the human enzyme, which may explain why the Aedes aegypti enzyme transaminates hydrophilic amino acids more efficiently than the human enzyme does [Homo sapiens]; in complex with its best amino acid substrates, glutamine and cysteine. Glutamine is found in both subunits of the biological dimer, and cysteine is found in one of the two subunits. Both substrates form external aldemines with pyridoxal 5'-phosphate in the structures. All the units with substrate are in the closed conformation form, and the unit without substrate is in the open form. Tyr286 in the Aedes aegypti enzyme is changed to Phe278 in the human enzyme, which may explain why the Aedes enzyme transaminates hydrophilic amino acids more efficiently than the human enzyme does [Aedes aegypti]

Rossi, F.; Garavaglia, S.; Montalbano, V.; Walsh, M.A.; Rizzi, M. Crystal structure of human kynurenine aminotransferase II, a drug target for the treatment of schizophrenia (2008), J. Biol. Chem., 283, 3559-3566.
Organisms: Homo sapiens
Crystal structure: native enzyme and selenomethionine derivative, diffraction to 2.3 A and 2.4 A resolution, respectively. Structure reveals an antiparallel strand-loopstrand motif that forms an unprecedented intersubunit beta-sheet in the functional KAT II dimer. The N-terminal regions of KAT II and aspartate aminotransferase appear to have converged to highly similar although 2fold symmetry-related conformations, which fulfill the same functional role. Structural comparison of isoforms KAT I and KAT II reveals a larger and more aliphatic character to the active site of KAT II due to the absence of the aromatic cage involved in ligand binding in KAT I
Cloning: expression in Escherichia coli
Purification: recombinant protein

Enzyme: EC 2.6.1.7: kynurenine-oxoglutarate transaminase.
Malherbe 1995, Protein: Kyat1 (Q08415) (brain KAT I)
Malherbe 1995, Names used: KAT
Baran 1996, Protein: kynurenine aminotransferase I and II, i.e. KAT I and KAT II, in elderly Down syndrome patients
Baran 1996, Names used: KAT I; KAT II
Okuno 1996, Names used: kynurenine pyruvate aminotransferase (i.e. KAT-I); kynurenine-2-oxoglutarate aminotransferase (i.e. KAT-II)
Guidetti 1997, Protein: KAT I and KAT II
Guidetti 1997, Names used: brain KAT I is identical with glutamine transferase K
Meunpol 1998, Protein: black tiger prawn
Fang 2002, Protein: KAT (Q95VY4) (yellow fever mosquito)
Kwok 2002, Protein: Kyat1 (Q08415) (brain KAT I)
Csillik 2002, Protein: brain KAT I
Mosca 2003, Protein: Kyat1 (Q08415) (cytosolic KAT I) [Rattus norvegicus]
Chon 2005a, Protein: strain OT3, expression in Escherichia coli [Pyrococcus horikoshii, Pyrococcus horikoshii OT-3]
Han 2004a, Protein: expression in Sf9 system
Han 2004a, Names used: KAT-I
Han 2004b, Protein: KAT (Q95VY4)
Rossi 2004, Protein: KYAT1 (Q16773)
Wejksza 2005, Protein: isoforms KAT I and KAT II
Luchowska 2003, Protein: isoforms KAT I and KAT II, no change of enzyme activity 24 and 72 h after transient global ischemia episode
Knyihar-Csillik 2006, Protein: Kyat1 (Q08415)
Knyihar-Csillik 2006, Names used: KAT-I; kynurenine aminotransferase-I
Kapoor 2006, Protein: KYAT1 (Q16773)
Kapoor 2006, Names used: KAT-1; kynurenine aminotransferase-1
Rejdak 2007, Protein: KYAT1 (Q16773), AADAT (Q8N5Z0)
Rejdak 2007, Names used: KAT I; KAT II
Yu 2006, Protein: KYAT3 (Q6YP21) [Homo sapiens]; Kyat3 (Q71RI9) [Mus musculus]; Kyat3 (Q58FK9) [Rattus norvegicus]
Yu 2006, Names used: kynurenine aminotransferase III [Homo sapiens, Rattus norvegicus, Mus musculus]
Hartai 2005, Protein: KYAT1 (Q16773), AADAT (Q8N5Z0)
Hartai 2005, Names used: KAT I; KAT II
Rzeski 2005, Protein: Kyat1 (Q08415), Aadat (Q64602)
Rzeski 2005, Names used: kynurenine aminotransferases I; kynurenine aminotransferases II
Chon 2005b, Names used: kynurenine aminotransferase II; phKAT-II
Wogulis 2008, Protein: BNA3 (P47039) (isoform Bna3 is not an formyl kynurenine formamidase, but kynurenine aminotransferase)
Wogulis 2008, Names used: Bna3
Rossi 2008a, Protein: isoform KAT II